Influence of CB1 and CB2 activity on angiogenesis in cancer: After binding to a specific agonist, both CB1 and CB2 receptors are activated
The Therapeutic Aspects of the Endocannabinoid System (ECS) for Cancer and their Development: From Nature to Laboratory. Mohammed I. Khan, et al. Curr Pharm Des. 2016 Mar;22(12):1756-1766. PMC5412000, F5

The influence of CB1 and CB2 activity on angiogenesis in cancer: After binding to a specific agonist, both CB1 and CB2 receptors are activated. This leads to direct and indirect changes that have crucial effects on angiogenesis in a cancerous environment. Inactivation of the PI3K/Akt pathway leads to lower HIF-1 and VEGF levels — two of the most known proangiogenic molecules. CB1 receptor activation leads to the direct inhibition of VEGF type 2 receptors, which are major angiogenesis inducers. When activated, CB1 and CB2 receptors strictly inhibit adenylyl cyclase (AC). PKAs, whose activity is strictly dependent on the cellular levels of cAMP, are inactivated and unable to phosphorylate CREB/ATF, decreasing nitric oxide synthase (NOS). Ras inactivation leads to inactivation of the whole pathway, including ERK and MAPK. Metalloproteinases production is stopped by the activation of both cannabinoid type 1 and type 2 receptors. Thus, all of these events have a direct impact on angiogenesis as well as the cell cycle and proliferation.

Possible Mus musculus genes, matched automatically to the figure's text: ac, ras, Hif1a
